Pathway figure: AMPK and cell proliferation – AMPK as a therapeutic target for atherosclerosis and cancer
Paper: AMPK and cell proliferation – AMPK as a therapeutic target for atherosclerosis and cancer. Hiroyuki Motoshima, et al. J Physiol. 2006 Jul 1;574(Pt 1):63-71. PMC1817805, Figure 2
Possible Homo sapiens genes, matched automatically to the figure's text: FAS, TSC2, MTOR

Caption: AMPK activation may regulate cell proliferation not only by activation of p53–p21 axis and inhibition of mTOR signalling, but also by suppression of the mevalonate synthesis pathway and de novo fatty acid synthesis. When AMPK is activated, various pathways indicated by dashed arrows are suppressed.
